# CRISPR system Cascade subunit CasD
KEGG ortholog K19125
Symbol: casD, cse5

## Functional classification
* KEGG Orthology (KO) > Brite Hierarchies > Protein families: signaling and cellular processes > Prokaryotic defense system
* Prokaryotic defense system > CRISPR-Cas system > Type I CRISPR-Cas system > Subtype I-E factors

## Genes in model organisms
* Escherichia coli K-12 MG1655: casD

## References
* Perez-Rodriguez R et al. Envelope stress is a trigger of CRISPR RNA-mediated DNA silencing in Escherichia coli. Mol Microbiol 79:584-99 (2011) doi:10.1111/j.1365-2958.2010.07482.x
